MNXR114286: 5-hydroxypentanoate:NAD+ oxidoreductase

Reaction: NADH + 5-oxopentanoate + H(+) = 5-hydroxypentanoate + NAD(+)
Mass and charge balanced.
EC numbers: 1.1.1.-

The same reaction in each source database:
- KEGG R10981 (5-hydroxypentanoate:NAD+ oxidoreductase): 5-Hydroxypentanoate + NAD+ <=> 5-Oxopentanoate + NADH + H+
- VMH 5HVALDH: h + Nicotinamide adenine dinucleotide - reduced + 5-Oxopentanoate => Nicotinamide adenine dinucleotide + 5-Hydroxyvalerate,5-Hydroxypentanoate
